A biotransformation pathway from the EAWAG-SOIL package
Parent 1-NAA shows a rapid degradation with a DT50 probably < 3 days and a DT90 probably < 9 days. One main metabolite seems to be relevant (>10%: Naphtoic acid found up to 24.7% of applied radioactivity. It shows a rapid degradation (DT50 < 6 days). Some transient metabolites are also found in soil: - Naphtalene-1-carbaldehyde (up to 8.6% at day 0, and 3% at days1); - 1-Naphtalene methanol (up to 3.8%); - 1-methylnaphtalene (0.8%).

Pathway: 1-naphthylacetic acid (1-naphthalene acetic acid) (enviPath, EAWAG-SOIL).